Pathway: L-rhamnose degradation
Organism: Escherichia fergusonii (strain ATCC 35469 / DSM 13698 / CCUG 18766 / IAM 14443 / JCM 21226 / LMG 7866 / NBRC 102419 / NCTC 12128 / CDC 0568-73)

Class: Carbohydrate degradation

Sub-pathway: glycerone phosphate from L-rhamnose
Step 1 of 3: L-rhamnose isomerase, gene rhaA (EFER_3868), UniProt B7LVE0, EC 5.3.1.14
  L-rhamnopyranose = L-rhamnulose [RHEA:23160]
  Cofactors: Mn(2+)
  Location: Cytoplasm
  Evidence for the pathway: by sequence model
Step 2 of 3: Rhamnulokinase, gene rhaB (EFER_3867), UniProt B7LVD9, EC 2.7.1.5
  L-rhamnulose + ATP = L-rhamnulose 1-phosphate + ADP + H(+) [RHEA:20117]
  Cofactors: Mg(2+)
  Function: Involved in the catabolism of L-rhamnose (6-deoxy-L-mannose). Catalyzes the transfer of the gamma-phosphate group from ATP to the 1-hydroxyl group of L-rhamnulose to yield L-rhamnulose 1-phosphate.
  Evidence for the pathway: by sequence model
Step 3 of 3: Rhamnulose-1-phosphate aldolase, gene rhaD (EFER_3869), UniProt B7LVE1, EC 4.1.2.19
  L-rhamnulose 1-phosphate = (S)-lactaldehyde + dihydroxyacetone phosphate [RHEA:19689]
  Cofactors: Zn(2+)
  Location: Cytoplasm
  Evidence for the pathway: by sequence model
